BioModels MODEL1009150000: Gille2010_HepatoNet1_Metabolic_Network (part 8 of 11)

Publication: PMID 20823849

This is the genome-scale metabolic network of a hepatocyte described in the article:
HepatoNet1: a comprehensive metabolic reconstruction of the human hepatocyte for the analysis of liver physiology.
Gille C, Bölling C, Hoppe A, Bulik S, Hoffmann S, Hübner K, Karlstädt A, Ganeshan R, König M, Rother K, Weidlich M, Behre J and Holzhütter HG. Mol Syst Biol. 2010 Sep 7;6:411.; PmID: 20823849 , DOI: 10.1038/msb.2010.62
Abstract:
We present HepatoNet1, the first reconstruction of a comprehensive metabolic network of the human hepatocyte that is shown to accomplish a large canon of known metabolic liver functions. The network comprises 777 metabolites in six intracellular and two extracellular compartments and 2539 reactions, including 1466 transport reactions. It is based on the manual evaluation of >1500 original scientific research publications to warrant a high-quality evidence-based model. The final network is the result of an iterative process of data compilation and rigorous computational testing of network functionality by means of constraint-based modeling techniques. Taking the hepatic detoxification of ammonia as an example, we show how the availability of nutrients and oxygen may modulate the interplay of various metabolic pathways to allow an efficient response of the liver to perturbations of the homeostasis of blood compounds.
This model was taken from the supplementary materials of the article. Only the notes and the compartment names were slightly altered.

1347. r1347: ApoE(l) + 158 ATP(l) + 158 H2O(l) => 158 ADP(l) + 158 Pi(l) + 2 Isoleucine(l) + 41 Leucine(l) + 8 Methionine(l) + 39 Alanine(l) + 34 Arginine(l) + 32 Glutamine(l) + 40 Glutamate(l) + 2 Histidine(l) + 8 Tryptophan(l) + 24 Valine(l) + 2 Cysteine(l) + 18 Glycine(l) + 4 Phenylalanine(l) + 8 Proline(l) + 14 Serine(l) + 12 Threonine(l) + 4 Tyrosine(l) + Asparagine(l) + 11 Aspartate(l) + 13 Lysine(l)
1348. r1348: 1337 ATP(c) + 1337 H2O(c) + Fibrinogen(c) => 104 Isoleucine(c) + 166 Leucine(c) + 48 Methionine(c) + 134 Alanine(c) + 134 Arginine(c) + 62 Histidine(c) + 60 Tryptophan(c) + 122 Valine(c) + 1337 ADP(c) + 1337 Pi(c) + 110 Glutamine(c) + 186 Glutamate(c) + 48 Cysteine(c) + 262 Glycine(c) + 98 Phenylalanine(c) + 114 Proline(c) + 278 Serine(c) + 182 Threonine(c) + 98 Tyrosine(c) + 138 Asparagine(c) + 176 Aspartate(c) + 154 Lysine(c)
1349. r1349: 1337 ATP(l) + 1337 H2O(l) + Fibrinogen(l) => 104 Isoleucine(l) + 166 Leucine(l) + 48 Methionine(l) + 134 Alanine(l) + 134 Arginine(l) + 62 Histidine(l) + 60 Tryptophan(l) + 122 Valine(l) + 1337 ADP(l) + 1337 Pi(l) + 110 Glutamine(l) + 186 Glutamate(l) + 48 Cysteine(l) + 262 Glycine(l) + 98 Phenylalanine(l) + 114 Proline(l) + 278 Serine(l) + 182 Threonine(l) + 98 Tyrosine(l) + 138 Asparagine(l) + 176 Aspartate(l) + 154 Lysine(l)
1350. r1350: 203 ATP(c) + Haptoglobin(c) + 203 H2O(c) => 18 Isoleucine(c) + 31 Leucine(c) + 5 Methionine(c) + 30 Alanine(c) + 9 Arginine(c) + 13 Histidine(c) + 8 Tryptophan(c) + 36 Valine(c) + 203 ADP(c) + 203 Pi(c) + 17 Glutamine(c) + 25 Glutamate(c) + 12 Cysteine(c) + 31 Glycine(c) + 8 Phenylalanine(c) + 21 Proline(c) + 18 Serine(c) + 22 Threonine(c) + 21 Tyrosine(c) + 21 Asparagine(c) + 25 Aspartate(c) + 35 Lysine(c)
1351. r1351: 203 ATP(l) + Haptoglobin(l) + 203 H2O(l) => 18 Isoleucine(l) + 31 Leucine(l) + 5 Methionine(l) + 30 Alanine(l) + 9 Arginine(l) + 13 Histidine(l) + 8 Tryptophan(l) + 36 Valine(l) + 203 ADP(l) + 203 Pi(l) + 17 Glutamine(l) + 25 Glutamate(l) + 12 Cysteine(l) + 31 Glycine(l) + 8 Phenylalanine(l) + 21 Proline(l) + 18 Serine(l) + 22 Threonine(l) + 21 Tyrosine(l) + 21 Asparagine(l) + 25 Aspartate(l) + 35 Lysine(l)
1352. r1352: 405 ATP(c) + Plasminogen(c) + 405 H2O(c) => 22 Isoleucine(c) + 48 Leucine(c) + 11 Methionine(c) + 37 Alanine(c) + 42 Arginine(c) + 24 Histidine(c) + 19 Tryptophan(c) + 48 Valine(c) + 405 ADP(c) + 405 Pi(c) + 31 Glutamine(c) + 56 Glutamate(c) + 48 Cysteine(c) + 62 Glycine(c) + 21 Phenylalanine(c) + 69 Proline(c) + 56 Serine(c) + 61 Threonine(c) + 30 Tyrosine(c) + 40 Asparagine(c) + 36 Aspartate(c) + 49 Lysine(c)
1353. r1353: 405 ATP(l) + Plasminogen(l) + 405 H2O(l) => 22 Isoleucine(l) + 48 Leucine(l) + 11 Methionine(l) + 37 Alanine(l) + 42 Arginine(l) + 24 Histidine(l) + 19 Tryptophan(l) + 48 Valine(l) + 405 ADP(l) + 405 Pi(l) + 31 Glutamine(l) + 56 Glutamate(l) + 48 Cysteine(l) + 62 Glycine(l) + 21 Phenylalanine(l) + 69 Proline(l) + 56 Serine(l) + 61 Threonine(l) + 30 Tyrosine(l) + 40 Asparagine(l) + 36 Aspartate(l) + 49 Lysine(l)
1354. r1354: Prothrombin(c) + 311 ATP(c) + 311 H2O(c) => 22 Isoleucine(c) + 51 Leucine(c) + 9 Methionine(c) + 42 Alanine(c) + 44 Arginine(c) + 13 Histidine(c) + 14 Tryptophan(c) + 37 Valine(c) + 311 ADP(c) + 311 Pi(c) + 26 Glutamine(c) + 51 Glutamate(c) + 26 Cysteine(c) + 49 Glycine(c) + 21 Phenylalanine(c) + 33 Proline(c) + 38 Serine(c) + 36 Threonine(c) + 21 Tyrosine(c) + 25 Asparagine(c) + 35 Aspartate(c) + 29 Lysine(c)
1355. r1355: Prothrombin(l) + 311 ATP(l) + 311 H2O(l) => 22 Isoleucine(l) + 51 Leucine(l) + 9 Methionine(l) + 42 Alanine(l) + 44 Arginine(l) + 13 Histidine(l) + 14 Tryptophan(l) + 37 Valine(l) + 311 ADP(l) + 311 Pi(l) + 26 Glutamine(l) + 51 Glutamate(l) + 26 Cysteine(l) + 49 Glycine(l) + 21 Phenylalanine(l) + 33 Proline(l) + 38 Serine(l) + 36 Threonine(l) + 21 Tyrosine(l) + 25 Asparagine(l) + 35 Aspartate(l) + 29 Lysine(l)
1356. r1356: ApoTransferin(c) + 349 ATP(c) + 349 H2O(c) => 15 Isoleucine(c) + 65 Leucine(c) + 10 Methionine(c) + 61 Alanine(c) + 27 Arginine(c) + 19 Histidine(c) + 8 Tryptophan(c) + 48 Valine(c) + 349 ADP(c) + 349 Pi(c) + 17 Glutamine(c) + 42 Glutamate(c) + 40 Cysteine(c) + 52 Glycine(c) + 28 Phenylalanine(c) + 32 Proline(c) + 41 Serine(c) + 30 Threonine(c) + 26 Tyrosine(c) + 34 Asparagine(c) + 45 Aspartate(c) + 58 Lysine(c)
1357. r1357: ApoTransferin(l) + 349 ATP(l) + 349 H2O(l) => 15 Isoleucine(l) + 65 Leucine(l) + 10 Methionine(l) + 61 Alanine(l) + 27 Arginine(l) + 19 Histidine(l) + 8 Tryptophan(l) + 48 Valine(l) + 349 ADP(l) + 349 Pi(l) + 17 Glutamine(l) + 42 Glutamate(l) + 40 Cysteine(l) + 52 Glycine(l) + 28 Phenylalanine(l) + 32 Proline(l) + 41 Serine(l) + 30 Threonine(l) + 26 Tyrosine(l) + 34 Asparagine(l) + 45 Aspartate(l) + 58 Lysine(l)
1358. r1358: Apo-ACP(c) + 62 ATP(c) + 62 H2O(c) => 11 Alanine(c) + 2 Cysteine(c) + 5 Glutamate(c) + 3 Phenylalanine(c) + 6 Glycine(c) + Histidine(c) + 4 Isoleucine(c) + 20 Leucine(c) + 5 Methionine(c) + 9 Proline(c) + 7 Glutamine(c) + 9 Arginine(c) + 8 Serine(c) + 6 Threonine(c) + 11 Valine(c) + 4 Tyrosine(c) + 62 ADP(c) + 62 Pi(c) + 8 Aspartate(c) + 4 Lysine(c) + Asparagine(c)
1359. r1359: mitoApo-ACP(m) + 43 ATP(m) + 43 H2O(m) => 8 Isoleucine(m) + 10 Leucine(m) + 5 Methionine(m) + 3 Alanine(m) + 9 Glutamate(m) + Histidine(m) + 3 Glutamine(m) + Arginine(m) + 6 Valine(m) + Cysteine(m) + 3 Phenylalanine(m) + 3 Glycine(m) + 5 Proline(m) + 3 Serine(m) + Threonine(m) + 4 Tyrosine(m) + 43 ADP(m) + 43 Pi(m) + 13 Aspartate(m) + 7 Lysine(m) + Asparagine(m)
1360. r1360: CDP-diacylglycerol-VLDL-PI-pool(l) => CDP-diacylglycerol-VLDL-PI-pool(r)
1361. r1361: Cholesterol-ester-pool(l) => Cholesterol-ester-pool(r)
1362. r1362: Glutamate(l) => Glutamate(c)
1363. r1363: Linolenate(s) => Linolenate(c)
1364. r1364: Linolenate(l) => Linolenate(r)
1365. r1365: Linolenate(l) <=> Linolenate(c)
1366. r1366: Dihomo-gamma-linolenate(s) => Dihomo-gamma-linolenate(c)
1367. r1367: Dihomo-gamma-linolenate(l) => Dihomo-gamma-linolenate(r)
1368. r1368: Dihomo-gamma-linolenate(l) <=> Dihomo-gamma-linolenate(c)
1369. r1369: PC-VLDL-pool(c) + H2O(c) => Phosphatidate-VLDL-PC-pool(c) + Choline(c)
1370. r1370: PS-VLDL-pool(c) <=> PE-PS-VLDL-pool(c) + CO2(c)
1371. r1371: H2O(c) + PE-VLDL-pool(c) => Phosphatidate-VLDL-PE-pool(c) + Ethanolamine(c)
1372. r1372: PI-pool(c) + H2O(c) => Inositol-1P(c) + 1,2-Diacylglycerol-VLDL-PI-pool(c)
1373. r1373: 5-Methylthioadenosine(c) + Pi(c) => Methylthioribose-1P(c) + Adenine(c)
1374. r1374: 2 Chitin-component(s) + H2O(s) => Chitobiose(s)
1375. r1375: Chitobiose(s) => Chitobiose(l)
1376. r1376: Bilirubin(c) <=> Bilirubin(r)
1377. r1377: GSH(c) + Formaldehyde(c) <=> Hydroxymethylglutathione(c)
1378. r1378: Hydroxymethylglutathione(c) + NAD+(c) <=> NADH(c) + Formylglutathione(c)
1379. r1379: H2O(c) + Formylglutathione(c) <=> Formate(c) + GSH(c)
1380. r1380: Zymosterol(r) + NADPH(r) <=> Cholestenol(r) + NADP+(r)
1381. r1381: Lathosterol(r) <=> Cholestenol(r)
1382. r1382: 6 Glutamate(c) + THF(c) + 6 ATP(c) + 6 H2O(c) => 6 Pi(c) + 6 ADP(c) + THF-hexaglutamate(c)
1383. r1383: THF-hexaglutamate(c) => 6 Glutamate(c) + THF(c)
1384. r1384: H2O(c) + Guanosine(c) <=> Xanthosine(c) + NH3(c)
1385. r1385: NADPH(m) + NAD+(m) + H+(PG)(m) <=> NADH(m) + NADP+(m) + H+(PG)(c)
1386. r1386: Protein_lysine(c) <=> Lysine(c)
1387. r1387: Glycogenin(c) + 8 UDP-glucose(c) => 8 UDP(c) + Glycogenin-G8(c)
1388. r1388: 3 UDP-glucose(c) + Glycogenin-G8(c) => Glycogenin-G11(c) + 3 UDP(c)
1389. r1389: Glycogenin-G11(c) => Glycogenin-G4G7(c)
1390. r1390: Glycogenin-G4G7(c) + 3 Pi(c) => 3 Glucose-1P(c) + Glycogenin-G4G4(c)
1391. r1391: Glycogenin-G4G4(c) => Glycogenin-G7G1(c)
1392. r1392: H2O(c) + Glycogenin-G7G1(c) => Glycogenin-G7(c) + Glucose(c)
1393. r1393: Glycogenin-G7(c) + 7 Pi(c) => Glycogenin(c) + 7 Glucose-1P(c)
1394. r1394: Oleoyl-CoA(c) + L-Carnitine(c) => CoA(c) + L-Oleoylcarnitine(c)
1395. r1395: Oleoyl-CoA(m) + L-Carnitine(m) <=> CoA(m) + L-Oleoylcarnitine(m)
1396. r1396: Propanoyl-CoA(c) + L-Carnitine(c) => CoA(c) + O-Propanoylcarnitine(c)
1397. r1397: Propanoyl-CoA(m) + L-Carnitine(m) <=> CoA(m) + O-Propanoylcarnitine(m)
1398. r1398: Butyryl-CoA(c) + L-Carnitine(c) => CoA(c) + O-Butanoylcarnitine(c)
1399. r1399: Butyryl-CoA(m) + L-Carnitine(m) <=> CoA(m) + O-Butanoylcarnitine(m)
1400. r1400: Propanoyl-CoA(c) + L-Carnitine(m) => Propanoyl-CoA(m) + L-Carnitine(c)
1401. r1401: Butyryl-CoA(m) + L-Carnitine(c) => Butyryl-CoA(c) + L-Carnitine(m)
1402. r1402: 22 Alanine(c) + 6 Cysteine(c) + 15 Glutamate(c) + 20 Phenylalanine(c) + 18 Glycine(c) + 9 Histidine(c) + 12 Isoleucine(c) + 39 Leucine(c) + 8 Methionine(c) + 15 Proline(c) + 14 Glutamine(c) + 12 Arginine(c) + 31 Serine(c) + 25 Threonine(c) + 28 Valine(c) + 7 Tryptophan(c) + 13 Tyrosine(c) + 1400 ATP(c) + 1400 H2O(c) + 26 Aspartate(c) + 18 Lysine(c) + 12 Asparagine(c) => Glycogenin(c) + 1050 ADP(c) + 1050 Pi(c) + 350 AMP(c) + 350 PPi(c)
1403. r1403: Glycogenin(c) + 175 ATP(c) + 175 H2O(c) => 6 Cysteine(c) + 18 Glycine(c) + 9 Histidine(c) + 12 Arginine(c) + 22 Alanine(c) + 15 Glutamate(c) + 20 Phenylalanine(c) + 12 Isoleucine(c) + 39 Leucine(c) + 8 Methionine(c) + 15 Proline(c) + 14 Glutamine(c) + 31 Serine(c) + 25 Threonine(c) + 28 Valine(c) + 7 Tryptophan(c) + 13 Tyrosine(c) + 175 ADP(c) + 175 Pi(c) + 12 Asparagine(c) + 26 Aspartate(c) + 18 Lysine(c)
1404. r1404: ATP(c) + Ceramide-pool(c) => ADP(c) + Ceramide-1P-pool(c)
1405. r1405: UDP-glucose(c) + Ceramide-pool(c) => UDP(c) + Glucosylceramide-pool(c)
1406. r1406: H2O(c) + Glucosylceramide-pool(c) => Glucose(c) + Ceramide-pool(c)
1407. r1407: CDP-choline(r) + Ceramide-pool(r) <=> CMP(r) + SM-pool(r)
1408. r1408: SM-pool(c) + H2O(c) <=> Ceramide-pool(c) + Phosphocholine(c)
1409. r1409: UDP-galactose(r) + Glucosylceramide-pool(r) => LacCer-pool(r) + UDP(r)
1410. r1410: LacCer-pool(s) + H2O(s) <=> Galactose(s) + Glucosylceramide-pool(s)
1411. r1411: H2O(s) + GM1-pool(s) <=> Galactose(s) + GM2-pool(s)
1412. r1412: Sphinganine(c) + Acyl-CoA-VLDL-SM-pool(c) <=> Dihydroceramide-pool(c) + CoA(c)
1413. r1413: Dihydroceramide-pool(c) + H2O(c) <=> Sphinganine(c) + Fatty-acid-VLDL-SM-pool(c)
1414. r1414: Dihydroceramide-pool(c) + O2(c) + NADPH(c) <=> 2 H2O(c) + Ceramide-pool(c) + NADP+(c)
1415. r1415: Ceramide-1P-pool(c) + H2O(c) => Pi(c) + Ceramide-pool(c)
1416. r1416: Glucosylceramide-pool(c) => Glucosylceramide-pool(r)
1417. r1417: Carbonate(c) <=> CO2(c) + H2O(c)
1418. r1418: Carbonate(s) <=> CO2(s) + H2O(s)
1419. r1419: Carbonate(c) <=> HCO3-(c)
1420. r1420: Carbonate(s) <=> HCO3-(s)
1421. r1421: Formaldehyde(s) <=> Formaldehyde(c)
1422. r1422: L-Lactate(c) + H+(PG)(c) => L-Lactate(m) + H+(PG)(m)
1423. r1423: Pi(c) => Pi(s)
1424. r1424: Proline(c) + H+(PG)(c) => Proline(m) + H+(PG)(m)
1425. r1425: Glutamine(m) + H+(PG)(c) => Glutamine(c) + H+(PG)(m)
1426. r1426: Proline(m) + H+(PG)(c) => Proline(c) + H+(PG)(m)
1427. r1427: Histidine(c) + H+(PG)(c) => Histidine(m) + H+(PG)(m)
1428. r1428: DHAP(c) <=> DHAP(p)
1429. r1429: sn-Glycerol-3P(c) <=> sn-Glycerol-3P(p)
1430. r1430: mitoACP(m) + H2O(m) <=> Phosphopantetheine(m) + mitoApo-ACP(m)
1431. r1431: dADP(m) + mitoOxidizedThioredoxin(m) + H2O(m) => mitoThioredoxin(m) + ADP(m)
1432. r1432: dGDP(m) + mitoOxidizedThioredoxin(m) + H2O(m) => mitoThioredoxin(m) + GDP(m)
1433. r1433: mitoThioredoxin(m) + NADP+(m) => mitoOxidizedThioredoxin(m) + NADPH(m)
1434. r1434: Alanine(c) => Alanine(m)
1435. r1435: Serine(c) => Serine(m)
1436. r1436: Methionine(c) => Methionine(m)
1437. r1437: Cysteine(c) => Cysteine(m)
1438. r1438: Leucine(c) => Leucine(m)
1439. r1439: Valine(c) => Valine(m)
1440. r1440: Threonine(c) => Threonine(m)
1441. r1441: mitoThioredoxin(c) => mitoThioredoxin(m)
1442. r1442: O2(p) + Palmitoyl-CoA(p) => (2E)-Hexadecenoyl-CoA(p) + H2O2(p)
1443. r1443: O2(p) + Lauroyl-CoA(p) => (2E)-Dodecenoyl-CoA(p) + H2O2(p)
1444. r1444: O2(p) + Myristoyl-CoA(p) => (2E)-Tetradecenoyl-CoA(p) + H2O2(p)
1445. r1445: O2(p) + Decanoyl-CoA(p) => (2E)-Decenoyl-CoA(p) + H2O2(p)
1446. r1446: Ubiquinone(m) + Butyryl-CoA(m) => Crotonyl-CoA(m) + Ubiquinol(m)
1447. r1447: Ubiquinone(m) + Lauroyl-CoA(m) => (2E)-Dodecenoyl-CoA(m) + Ubiquinol(m)
1448. r1448: Ubiquinone(m) + Octanoyl-CoA(m) => (2E)-Octenoyl-CoA(m) + Ubiquinol(m)
1449. r1449: Ubiquinone(m) + Myristoyl-CoA(m) => (2E)-Tetradecenoyl-CoA(m) + Ubiquinol(m)
1450. r1450: Ubiquinone(m) + Hexanoyl-CoA(m) => (2E)-Hexenoyl-CoA(m) + Ubiquinol(m)
1451. r1451: Ubiquinone(m) + Decanoyl-CoA(m) => (2E)-Decenoyl-CoA(m) + Ubiquinol(m)
1452. r1452: 2 O2.-(c) <=> H2O2(c) + O2(c)
1453. r1453: Proline(m) + Ubiquinol(m) <=> 1-Pyrroline-5-carboxylate(m) + Ubiquinone(m)
1454. r1454: 2-Oxobutyrate(c) + H+(PG)(m) <=> 2-Oxobutyrate(m) + H+(PG)(c)
1455. r1455: Phenylalanine(c) + H+(PG)(c) => Phenylalanine(m) + H+(PG)(m)
1456. r1456: Phenylalanine(m) + H+(PG)(c) => Phenylalanine(c) + H+(PG)(m)
1457. r1457: Hexadecanal(c) + NADP+(c) <=> Hexadecenal(c) + NADPH(c)
1458. r1458: Fe2+(c) => Fe2+(m)
1459. r1459: PPi(c) <=> PPi(n)
1460. r1460: CTP(c) <=> CTP(n)
1461. r1461: CMP-N-acetylneuraminate(c) <=> CMP-N-acetylneuraminate(n)
1462. r1462: N-Acetylneuraminate(c) <=> N-Acetylneuraminate(n)
1463. r1463: (R)-3-Hydroxybutanoate(m) + H+(PG)(c) => (R)-3-Hydroxybutanoate(c) + H+(PG)(m)
1464. r1464: Pyruvate(m) + Acetoacetate(c) <=> Pyruvate(c) + Acetoacetate(m)
1465. r1465: 2 H2O(c) + NAD+(c) + Oleoyl-CoA(c) <=> NADH(c) + O2(c) + Stearoyl-CoA(c)
1466. r1466: Malonyl-CoA(r) + 4 NADPH(r) + O2(r) + gamma-Linolenoyl-CoA(r) <=> CO2(r) + CoA(r) + Dihomo-gamma-linolenoyl-CoA(r) + 3 H2O(r) + 4 NADP+(r)
1467. r1467: Oleoyl-CoA(c) <=> Oleoyl-CoA(m)
1468. r1468: palmitoleoyl-CoA(c) <=> palmitoleoyl-CoA(m)
1469. r1469: Linoleoyl-CoA(c) + NADH(c) + O2(c) <=> gamma-Linolenoyl-CoA(c) + H2O(c) + NAD+(c)
1470. r1470: Dihomo-gamma-linolenoyl-CoA(c) + NADH(c) + O2(c) <=> Arachidonyl-CoA(c) + H2O(c) + NAD+(c)
1471. r1471: FAD(m) + cis-myrist-7-enoyl-CoA(m) <=> FADH2(m) + trans,cis-myristo-2,7-dienoyl-CoA(m)
1472. r1472: FAD(m) + Oleoyl-CoA(m) <=> FADH2(m) + trans,cis-octadeca-2,9-dienoyl-CoA(m)
1473. r1473: FAD(m) + palmitoleoyl-CoA(m) <=> FADH2(m) + trans,cis-hexadeca-2,9-dienoyl-CoA(m)
1474. r1474: H2O(m) + trans,cis-octadeca-2,9-dienoyl-CoA(m) <=> (S)-3-hydroxyoleyleoyl-CoA(m)
1475. r1475: H2O(m) + trans,cis-hexadeca-2,9-dienoyl-CoA(m) <=> (S)-3-hydroxypalmitoleoyl-CoA(m)
1476. r1476: NAD+(m) + cis-(3S)-hydroxytetradec-7-enoyl-CoA(m) <=> 3-oxomyrist-7-enoyl-CoA(m) + NADH(m)
1477. r1477: NAD+(m) + (S)-3-hydroxyoleyleoyl-CoA(m) <=> NADH(m) + 3-oxooleoyl-CoA(m)
1478. r1478: NAD+(m) + (S)-3-hydroxypalmitoleoyl-CoA(m) <=> NADH(m) + 3-oxopalmitoleoyl-CoA(m)
1479. r1479: CoA(m) + 3-oxolaur-cis-5-enoyl-CoA(m) <=> Acetyl-CoA(m) + (3Z)-Dodecenoyl-CoA(m)
1480. r1480: CoA(m) + 3-oxopalmitoleoyl-CoA(m) <=> Acetyl-CoA(m) + cis-myrist-7-enoyl-CoA(m)
1481. r1481: CoA(m) + 3-oxooleoyl-CoA(m) <=> Acetyl-CoA(m) + palmitoleoyl-CoA(m)
1482. r1482: FADH2(m) + trans,cis-dodeca-2,5-dienoyl-CoA(m) <=> FAD(m) + cis-laur-5-enoyl-CoA(m)
1483. r1483: H2O(m) + trans,cis-myristo-2,7-dienoyl-CoA(m) <=> cis-(3S)-hydroxytetradec-7-enoyl-CoA(m)
1484. r1484: CoA(m) + 3-oxomyrist-7-enoyl-CoA(m) <=> Acetyl-CoA(m) + cis-laur-5-enoyl-CoA(m)
1485. r1485: H2O(m) + trans,cis-dodeca-2,5-dienoyl-CoA(m) <=> 3(S)-3-hydroxydodecen-(5Z)-oyl-CoA(m)
1486. r1486: NAD+(m) + 3(S)-3-hydroxydodecen-(5Z)-oyl-CoA(m) <=> 3-oxolaur-cis-5-enoyl-CoA(m) + NADH(m)
1487. r1487: ATP(r) + CoA(r) + Palmitolate(r) <=> AMP(r) + palmitoleoyl-CoA(r) + PPi(r)
1488. r1488: ATP(c) + CoA(c) + Palmitolate(c) <=> AMP(c) + palmitoleoyl-CoA(c) + PPi(c)
1489. r1489: ATP(c) + H2O(c) + 3 Na+(c) + 2 K+(s) => ADP(c) + Pi(c) + 3 Na+(s) + 2 K+(c)
1490. r1490: Na+(s) + H+(PG)(c) => Na+(c) + H+(PG)(s)
1491. r1491: Na+(s) + HCO3-(s) => Na+(c) + HCO3-(c)
1492. r1492: K+(c) => K+(s)
1493. r1493: GSH(c) => GSH(s)
1494. r1494: Glycocholate(s) + 2 Na+(s) => Glycocholate(c) + 2 Na+(c)
1495. r1495: Chenodiol(s) + 2 Na+(s) => Chenodiol(c) + 2 Na+(c)
1496. r1496: Taurocholate(s) + 2 Na+(s) => Taurocholate(c) + 2 Na+(c)
1497. r1497: Taurochenodeoxycholate(s) + 2 Na+(s) => Taurochenodeoxycholate(c) + 2 Na+(c)
1498. r1498: Glycochenodeoxycholate(s) + 2 Na+(s) => Glycochenodeoxycholate(c) + 2 Na+(c)
1499. r1499: taurolithocholate(s) + 2 Na+(s) => taurolithocholate(c) + 2 Na+(c)
1500. r1500: glycolithocholate(s) + 2 Na+(s) => glycolithocholate(c) + 2 Na+(c)
1501. r1501: tauroursodeoxycholate(s) + 2 Na+(s) => tauroursodeoxycholate(c) + 2 Na+(c)
1502. r1502: glycoursodeoxycholate(s) + 2 Na+(s) => glycoursodeoxycholate(c) + 2 Na+(c)
1503. r1503: sulfochenodeoxycholate(s) + 2 Na+(s) => sulfochenodeoxycholate(c) + 2 Na+(c)
1504. r1504: Glycocholate(c) + ATP(c) + H2O(c) => Glycocholate(b) + ADP(c) + Pi(c)
1505. r1505: Taurocholate(c) + ATP(c) + H2O(c) => Taurocholate(b) + ADP(c) + Pi(c)
1506. r1506: Taurochenodeoxycholate(c) + ATP(c) + H2O(c) => Taurochenodeoxycholate(b) + ADP(c) + Pi(c)
1507. r1507: Glycochenodeoxycholate(c) + ATP(c) + H2O(c) => Glycochenodeoxycholate(b) + ADP(c) + Pi(c)
1508. r1508: Cholesterol(c) + ATP(c) + H2O(c) => Cholesterol(b) + ADP(c) + Pi(c)
1509. r1509: PE-VLDL-pool(c) + ATP(c) + H2O(c) => PE-VLDL-pool(b) + ADP(c) + Pi(c)
1510. r1510: SM-pool(c) + ATP(c) + H2O(c) => SM-pool(b) + ADP(c) + Pi(c)
1511. r1511: Bile-PC-pool(c) + ATP(c) + H2O(c) => Bile-PC-pool(b) + ADP(c) + Pi(c)
1512. r1512: Bilirubin(s) => Bilirubin(c)
1513. r1513: Cholesterol(c) + ATP(c) + H2O(c) => Cholesterol(s) + ADP(c) + Pi(c)
1514. r1514: Arachidonate(c) + ATP(c) + H2O(c) => Arachidonate(s) + ADP(c) + Pi(c)
1515. r1515: Palmitate(c) + ATP(c) + H2O(c) => Palmitate(s) + ADP(c) + Pi(c)
1516. r1516: Oleate(c) + ATP(c) + H2O(c) => Oleate(s) + ADP(c) + Pi(c)
1517. r1517: Stearate(c) + ATP(c) + H2O(c) => Stearate(s) + ADP(c) + Pi(c)
1518. r1518: Linoleate(c) + ATP(c) + H2O(c) => Linoleate(s) + ADP(c) + Pi(c)
1519. r1519: Elaidate(c) + ATP(c) + H2O(c) => Elaidate(s) + ADP(c) + Pi(c)
1520. r1520: gamma-Linolenate(c) + ATP(c) + H2O(c) => gamma-Linolenate(s) + ADP(c) + Pi(c)
1521. r1521: Linolenate(c) + ATP(c) + H2O(c) => Linolenate(s) + ADP(c) + Pi(c)
1522. r1522: Lignocerate(c) + ATP(c) + H2O(c) => Lignocerate(s) + ADP(c) + Pi(c)
1523. r1523: Palmitolate(c) + ATP(c) + H2O(c) => Palmitolate(s) + ADP(c) + Pi(c)
1524. r1524: PC-VLDL-pool(c) + ATP(c) + H2O(c) => PC-VLDL-pool(s) + ADP(c) + Pi(c)
1525. r1525: Dihomo-gamma-linolenate(c) + ATP(c) + H2O(c) => Dihomo-gamma-linolenate(s) + ADP(c) + Pi(c)
1526. r1526: GM4-pool(c) + ATP(c) + H2O(c) => GM4-pool(s) + ADP(c) + Pi(c)
1527. r1527: decanoic-acid(c) + ATP(c) + H2O(c) => decanoic-acid(s) + ADP(c) + Pi(c)
1528. r1528: lauric-acid(c) + ATP(c) + H2O(c) => lauric-acid(s) + ADP(c) + Pi(c)
1529. r1529: myristic-acid(c) + ATP(c) + H2O(c) => myristic-acid(s) + ADP(c) + Pi(c)
1530. r1530: GSH(c) + ATP(c) + H2O(c) => GSH(s) + ADP(c) + Pi(c)
1531. r1531: glutathionyl-leuc4(c) + ATP(c) + H2O(c) => glutathionyl-leuc4(s) + ADP(c) + Pi(c)
1532. r1532: S-glutathionyl-2-4-dinitrobenzene(c) + ATP(c) + H2O(c) => S-glutathionyl-2-4-dinitrobenzene(s) + ADP(c) + Pi(c)
1533. r1533: S-glutathionyl-ethacrynic-acid(c) + ATP(c) + H2O(c) => S-glutathionyl-ethacrynic-acid(s) + ADP(c) + Pi(c)
1534. r1534: Glycocholate(c) + ATP(c) + H2O(c) => Glycocholate(s) + ADP(c) + Pi(c)
1535. r1535: Taurocholate(c) + ATP(c) + H2O(c) => Taurocholate(s) + ADP(c) + Pi(c)
1536. r1536: Urate(c) + ATP(c) + H2O(c) => Urate(s) + ADP(c) + Pi(c)
1537. r1537: Aspartate(s) + 3 Na+(s) + H+(PG)(s) + K+(c) => Aspartate(c) + 3 Na+(c) + H+(PG)(c) + K+(s)
1538. r1538: HCO3-(s) + 2 Na+(s) => HCO3-(c) + 2 Na+(c)
1539. r1539: Glucose(s) + Na+(s) => Glucose(c) + Na+(c)
1540. r1540: Taurine(s) + Na+(s) + Chloride(s) => Taurine(c) + Na+(c) + Chloride(c)
1541. r1541: Glycine(s) + 2 Na+(s) + Chloride(s) => Glycine(c) + 2 Na+(c) + Chloride(c)
1542. r1542: Ornithine(s) <=> Ornithine(c)
1543. r1543: Glycine(s) + Alanine(c) <=> Glycine(c) + Alanine(s)
1544. r1544: Glycine(s) + Glutamine(c) <=> Glycine(c) + Glutamine(s)
1545. r1545: Glycine(s) + Serine(c) <=> Glycine(c) + Serine(s)
1546. r1546: Glycine(s) + Methionine(c) <=> Glycine(c) + Methionine(s)
1547. r1547: Glycine(s) + Tryptophan(c) <=> Glycine(c) + Tryptophan(s)
1548. r1548: Glycine(s) + Phenylalanine(c) <=> Glycine(c) + Phenylalanine(s)
1549. r1549: Glycine(s) + Tyrosine(c) <=> Glycine(c) + Tyrosine(s)
1550. r1550: Glycine(s) + Cysteine(c) <=> Glycine(c) + Cysteine(s)
1551. r1551: Glycine(s) + Leucine(c) <=> Glycine(c) + Leucine(s)
1552. r1552: Glycine(s) + Proline(c) <=> Glycine(c) + Proline(s)
1553. r1553: Glycine(s) + Asparagine(c) <=> Glycine(c) + Asparagine(s)
1554. r1554: Glycine(s) + Valine(c) <=> Glycine(c) + Valine(s)
1555. r1555: Glycine(s) + Threonine(c) <=> Glycine(c) + Threonine(s)
1556. r1556: Glycine(s) + Homoserine(c) <=> Glycine(c) + Homoserine(s)
1557. r1557: Glycine(s) + Isoleucine(c) <=> Glycine(c) + Isoleucine(s)
1558. r1558: Alanine(s) + Glutamine(c) <=> Alanine(c) + Glutamine(s)
1559. r1559: Alanine(s) + Serine(c) <=> Alanine(c) + Serine(s)
1560. r1560: Alanine(s) + Methionine(c) <=> Alanine(c) + Methionine(s)
1561. r1561: Alanine(s) + Tryptophan(c) <=> Alanine(c) + Tryptophan(s)
1562. r1562: Alanine(s) + Phenylalanine(c) <=> Alanine(c) + Phenylalanine(s)
1563. r1563: Alanine(s) + Tyrosine(c) <=> Alanine(c) + Tyrosine(s)
1564. r1564: Alanine(s) + Cysteine(c) <=> Alanine(c) + Cysteine(s)
1565. r1565: Alanine(s) + Leucine(c) <=> Alanine(c) + Leucine(s)
1566. r1566: Alanine(s) + Proline(c) <=> Alanine(c) + Proline(s)
1567. r1567: Alanine(s) + Asparagine(c) <=> Alanine(c) + Asparagine(s)
1568. r1568: Alanine(s) + Valine(c) <=> Alanine(c) + Valine(s)
1569. r1569: Alanine(s) + Threonine(c) <=> Alanine(c) + Threonine(s)
1570. r1570: Alanine(s) + Homoserine(c) <=> Alanine(c) + Homoserine(s)
1571. r1571: Alanine(s) + Isoleucine(c) <=> Alanine(c) + Isoleucine(s)
1572. r1572: Glutamine(s) + Serine(c) <=> Glutamine(c) + Serine(s)
1573. r1573: Glutamine(s) + Methionine(c) <=> Glutamine(c) + Methionine(s)
1574. r1574: Glutamine(s) + Tryptophan(c) <=> Glutamine(c) + Tryptophan(s)
1575. r1575: Glutamine(s) + Phenylalanine(c) <=> Glutamine(c) + Phenylalanine(s)
1576. r1576: Glutamine(s) + Tyrosine(c) <=> Glutamine(c) + Tyrosine(s)
1577. r1577: Glutamine(s) + Cysteine(c) <=> Glutamine(c) + Cysteine(s)
1578. r1578: Glutamine(s) + Leucine(c) <=> Glutamine(c) + Leucine(s)
1579. r1579: Glutamine(s) + Proline(c) <=> Glutamine(c) + Proline(s)
1580. r1580: Glutamine(s) + Asparagine(c) <=> Glutamine(c) + Asparagine(s)
1581. r1581: Glutamine(s) + Valine(c) <=> Glutamine(c) + Valine(s)
1582. r1582: Glutamine(s) + Threonine(c) <=> Glutamine(c) + Threonine(s)
1583. r1583: Glutamine(s) + Homoserine(c) <=> Glutamine(c) + Homoserine(s)
1584. r1584: Glutamine(s) + Isoleucine(c) <=> Glutamine(c) + Isoleucine(s)
1585. r1585: Serine(s) + Methionine(c) <=> Serine(c) + Methionine(s)
1586. r1586: Serine(s) + Tryptophan(c) <=> Serine(c) + Tryptophan(s)
1587. r1587: Serine(s) + Phenylalanine(c) <=> Serine(c) + Phenylalanine(s)
1588. r1588: Serine(s) + Tyrosine(c) <=> Serine(c) + Tyrosine(s)
1589. r1589: Serine(s) + Cysteine(c) <=> Serine(c) + Cysteine(s)
1590. r1590: Serine(s) + Leucine(c) <=> Serine(c) + Leucine(s)
1591. r1591: Serine(s) + Proline(c) <=> Serine(c) + Proline(s)
1592. r1592: Serine(s) + Asparagine(c) <=> Serine(c) + Asparagine(s)
1593. r1593: Serine(s) + Valine(c) <=> Serine(c) + Valine(s)
1594. r1594: Serine(s) + Threonine(c) <=> Serine(c) + Threonine(s)
1595. r1595: Serine(s) + Homoserine(c) <=> Serine(c) + Homoserine(s)
1596. r1596: Serine(s) + Isoleucine(c) <=> Serine(c) + Isoleucine(s)
1597. r1597: Methionine(s) + Tryptophan(c) <=> Methionine(c) + Tryptophan(s)
1598. r1598: Methionine(s) + Phenylalanine(c) <=> Methionine(c) + Phenylalanine(s)
1599. r1599: Methionine(s) + Tyrosine(c) <=> Methionine(c) + Tyrosine(s)
1600. r1600: Methionine(s) + Cysteine(c) <=> Methionine(c) + Cysteine(s)
1601. r1601: Methionine(s) + Leucine(c) <=> Methionine(c) + Leucine(s)
1602. r1602: Methionine(s) + Proline(c) <=> Methionine(c) + Proline(s)
1603. r1603: Methionine(s) + Asparagine(c) <=> Methionine(c) + Asparagine(s)
1604. r1604: Methionine(s) + Valine(c) <=> Methionine(c) + Valine(s)
1605. r1605: Methionine(s) + Threonine(c) <=> Methionine(c) + Threonine(s)
1606. r1606: Methionine(s) + Homoserine(c) <=> Methionine(c) + Homoserine(s)
1607. r1607: Methionine(s) + Isoleucine(c) <=> Methionine(c) + Isoleucine(s)
1608. r1608: Tryptophan(s) + Phenylalanine(c) <=> Tryptophan(c) + Phenylalanine(s)
1609. r1609: Tryptophan(s) + Tyrosine(c) <=> Tryptophan(c) + Tyrosine(s)
1610. r1610: Tryptophan(s) + Cysteine(c) <=> Tryptophan(c) + Cysteine(s)
1611. r1611: Tryptophan(s) + Leucine(c) <=> Tryptophan(c) + Leucine(s)
1612. r1612: Tryptophan(s) + Proline(c) <=> Tryptophan(c) + Proline(s)
1613. r1613: Tryptophan(s) + Asparagine(c) <=> Tryptophan(c) + Asparagine(s)
1614. r1614: Tryptophan(s) + Valine(c) <=> Tryptophan(c) + Valine(s)
1615. r1615: Tryptophan(s) + Threonine(c) <=> Tryptophan(c) + Threonine(s)
1616. r1616: Tryptophan(s) + Homoserine(c) <=> Tryptophan(c) + Homoserine(s)
1617. r1617: Tryptophan(s) + Isoleucine(c) <=> Tryptophan(c) + Isoleucine(s)
1618. r1618: Phenylalanine(s) + Tyrosine(c) <=> Phenylalanine(c) + Tyrosine(s)
1619. r1619: Phenylalanine(s) + Cysteine(c) <=> Phenylalanine(c) + Cysteine(s)
1620. r1620: Phenylalanine(s) + Leucine(c) <=> Phenylalanine(c) + Leucine(s)
1621. r1621: Phenylalanine(s) + Proline(c) <=> Phenylalanine(c) + Proline(s)
1622. r1622: Phenylalanine(s) + Asparagine(c) <=> Phenylalanine(c) + Asparagine(s)
1623. r1623: Phenylalanine(s) + Valine(c) <=> Phenylalanine(c) + Valine(s)
1624. r1624: Phenylalanine(s) + Threonine(c) <=> Phenylalanine(c) + Threonine(s)
1625. r1625: Phenylalanine(s) + Homoserine(c) <=> Phenylalanine(c) + Homoserine(s)
1626. r1626: Phenylalanine(s) + Isoleucine(c) <=> Phenylalanine(c) + Isoleucine(s)
1627. r1627: Tyrosine(s) + Cysteine(c) <=> Tyrosine(c) + Cysteine(s)
1628. r1628: Tyrosine(s) + Leucine(c) <=> Tyrosine(c) + Leucine(s)
1629. r1629: Tyrosine(s) + Proline(c) <=> Tyrosine(c) + Proline(s)
1630. r1630: Tyrosine(s) + Asparagine(c) <=> Tyrosine(c) + Asparagine(s)
1631. r1631: Tyrosine(s) + Valine(c) <=> Tyrosine(c) + Valine(s)
1632. r1632: Tyrosine(s) + Threonine(c) <=> Tyrosine(c) + Threonine(s)
1633. r1633: Tyrosine(s) + Homoserine(c) <=> Tyrosine(c) + Homoserine(s)
1634. r1634: Tyrosine(s) + Isoleucine(c) <=> Tyrosine(c) + Isoleucine(s)
1635. r1635: Cysteine(s) + Leucine(c) <=> Cysteine(c) + Leucine(s)
1636. r1636: Cysteine(s) + Proline(c) <=> Cysteine(c) + Proline(s)
1637. r1637: Cysteine(s) + Asparagine(c) <=> Cysteine(c) + Asparagine(s)
1638. r1638: Cysteine(s) + Valine(c) <=> Cysteine(c) + Valine(s)
1639. r1639: Cysteine(s) + Threonine(c) <=> Cysteine(c) + Threonine(s)
1640. r1640: Cysteine(s) + Homoserine(c) <=> Cysteine(c) + Homoserine(s)
1641. r1641: Cysteine(s) + Isoleucine(c) <=> Cysteine(c) + Isoleucine(s)
1642. r1642: Leucine(s) + Proline(c) <=> Leucine(c) + Proline(s)
1643. r1643: Leucine(s) + Asparagine(c) <=> Leucine(c) + Asparagine(s)
1644. r1644: Leucine(s) + Valine(c) <=> Leucine(c) + Valine(s)
1645. r1645: Leucine(s) + Threonine(c) <=> Leucine(c) + Threonine(s)
1646. r1646: Leucine(s) + Homoserine(c) <=> Leucine(c) + Homoserine(s)
1647. r1647: Leucine(s) + Isoleucine(c) <=> Leucine(c) + Isoleucine(s)
1648. r1648: Proline(s) + Asparagine(c) <=> Proline(c) + Asparagine(s)
1649. r1649: Proline(s) + Valine(c) <=> Proline(c) + Valine(s)
1650. r1650: Proline(s) + Threonine(c) <=> Proline(c) + Threonine(s)
1651. r1651: Proline(s) + Homoserine(c) <=> Proline(c) + Homoserine(s)
1652. r1652: Proline(s) + Isoleucine(c) <=> Proline(c) + Isoleucine(s)